Organism: Homo sapiens
Source: Ramilowski location, location

Members (7946):
FZD3, FZD4, FZD6, FZD7, FZD9, FZR1, G2E3, G3BP1, G3BP2, G6PC1, G6PD, GAB1, GAB2, GAB3, GAB4, GABARAP, GABARAPL1, GABARAPL2, GABPA, GABRA1, GABRB3, GABRG2, GAD1, GAD2, GAK, GALC, GALE, GALK1, GALK2, GALM, GALT, GAMT, GAN, GANC, GAP43, GAPDH, GAPDHS, GAPVD1, GAR1, GARIN5B, GARS1, GART, GAS2, GAS2L1, GAS2L2, GAS2L3, GAS7, GAS8, GAS8-AS1, GATAD2A
GATD1, GATM, GBA2, GBA3, GBF1, GBP1, GBP2, GBP3, GBP4, GBP5, GBP7, GC, GCA, GCC1, GCC2, GCFC2, GCH1, GCHFR, GCK, GCKR, GCLM, GCN1, GCSAM, GCSAML, GDA, GDAP1, GDAP1L1, GDE1, GDF5, GDI1, GDI2, GDPD1, GDPD2, GDPD4, GDPD5, GDPGP1, GEM, GEMIN2, GEMIN4, GEMIN5, GEMIN6, GEMIN7, GEMIN8, GET3, GET4, GFAP, GFER, GFPT1, GFRA1, GFUS
GGA1, GGA3, GGACT, GGCT, GGN, GGNBP2, GGPS1, GGT1, GHDC, GHRHR, GHRL, GIGYF1, GIGYF2, GIMAP1, GIMAP2, GIMAP4, GIMAP5, GIMAP6, GIMAP7, GIMAP8, GIMD1, GINM1, GINS4, GIPC1, GIPC2, GIPC3, GIT1, GIT2, GJA1, GJB1, GJC1, GK, GK2, GLB1, GLCCI1, GLE1, GLI1, GLI2, GLI3, GLIS2, GLMN, GLO1, GLOD4, GLOD5, GLRX, GLRX2, GLRX3, GLS, GLT1D1, GLTP
GLUD1, GLUL, GLYCTK, GMEB1, GMEB2, GMFB, GMFG, GMIP, GMNN, GMPPA, GMPPB, GMPR, GMPR2, GMPS, GNA11, GNA12, GNA13, GNA14, GNA15, GNAI1, GNAI2, GNAI3, GNAL, GNAO1, GNAQ, GNAT1, GNAT2, GNAT3, GNAZ, GNB1, GNB2, GNB3, GNB4, GNB5, GNE, GNG11, GNG12, GNG13, GNG4, GNG7, GNG8, GNGT1, GNGT2, GNL1, GNMT, GNPDA1, GNPDA2, GNPNAT1, GOLGA1, GOLGA2
GOLGA3, GOLGA4, GOLGA5, GOLGA6L1, GOLGA7, GOLGA7B, GOLGA8J, GOLGA8M, GOLIM4, GOLPH3, GOLPH3L, GOPC, GORAB, GORASP1, GORASP2, GOT1, GOT1L1, GP2, GP5, GPAA1, GPANK1, GPATCH2, GPBAR1, GPBP1, GPCPD1, GPD1, GPD1L, GPHN, GPI, GPKOW, GPM6B, GPN1, GPN2, GPN3, GPR143, GPR15, GPR37, GPRASP1, GPRASP2, GPRASP3, GPRIN1, GPS1, GPS2, GPSM1, GPSM2, GPSM3, GPT, GPT2, GPX1, GPX2
GPX4, GPX7, GRAMD2B, GRAP, GRAP2, GRAPL, GRB10, GRB14, GRB2, GRB7, GRHPR, GRIA1, GRIA2, GRIA3, GRID2, GRIK1, GRIN2A, GRIN2D, GRIP1, GRIP2, GRIPAP1, GRK1, GRK2, GRK3, GRK4, GRK5, GRK6, GRK7, GRN, GRSF1, GRWD1, GSDMA, GSDMB, GSDMC, GSDMD, GSDME, GSE1, GSK3A, GSK3B, GSKIP, GSN, GSPT1, GSPT2, GSR, GSTA1, GSTA2, GSTA3, GSTA4, GSTA5, GSTM1
GSTM2, GSTM3, GSTM4, GSTM5, GSTO1, GSTO2, GSTP1, GSTT1, GSTT2, GSTT2B, GSTZ1, GTDC1, GTF2I, GTF2IRD1, GTF2IRD2B, GTF3A, GTF3C2, GTPBP1, GTPBP2, GTPBP6, GTSE1, GTSF1, GTSF1L, GUCA1C, GUCD1, GUCY1A1, GUCY1A2, GUCY1B1, GUCY2C, GUCY2D, GUCY2F, GUK1, GULP1, GYG1, GYG2, GYS1, GYS2, GZF1, GZMA, GZMB, GZMH, H1-0, H1-6, H1-8, H2BC21, H6PD, HAAO, HABP4, HACE1, HAGH
HAGHL, HAL, HAND1, HAO2, HAP1, HARBI1, HARS1, HARS2, HASPIN, HAT1, HAUS1, HAUS2, HAUS3, HAUS4, HAUS5, HAUS6, HAUS7, HAUS8, HAX1, HBA2, HBE1, HBEGF, HBM, HBQ1, HBS1L, HBZ, HCFC1, HCFC1R1, HCFC2, HCK, HCLS1, HCN1, HCN3, HDAC10, HDAC2, HDAC3, HDAC4, HDAC5, HDAC6, HDAC7, HDAC8, HDAC9, HDC, HDDC2, HDDC3, HDGF, HDHD3, HDLBP, HEBP1, HEBP2
HECA, HECTD1, HECTD3, HECTD4, HECW1, HECW2, HENMT1, HEPACAM, HEPACAM2, HEPH, HEPN1, HERC1, HERC2, HERC3, HERC4, HERC5, HERC6, HEXD, HEXIM1, HEXIM2, HFE, HGD, HGF, HGS, HGSNAT, HHATL, HHEX, HHIP, HID1, HIF1A, HIF1AN, HIF3A, HIKESHI, HINFP, HINT1, HINT3, HIP1, HIP1R, HIPK1, HIPK2, HIPK3, HIPK4, HIRIP3, HIVEP1, HIVEP3, HK1, HK3, HLA-B, HLCS, HLTF
HMBOX1, HMBS, HMGA1, HMGB1, HMGB2, HMGCLL1, HMGCS1, HMGN1, HMGN2, HMMR, HMOX1, HMSD, HNMT, HNRNPA0, HNRNPA1, HNRNPA1L2, HNRNPA2B1, HNRNPA3, HNRNPAB, HNRNPC, HNRNPD, HNRNPDL, HNRNPF, HNRNPH1, HNRNPH2, HNRNPK, HNRNPL, HNRNPR, HNRNPU, HNRNPUL1, HOMER1, HOMER2, HOMER3, HOOK1, HOOK2, HOOK3, HOXA10, HOXA9, HOXB4, HOXB6, HPCA, HPCAL1, HPCAL4, HPD, HPDL, HPGD, HPGDS, HPRT1, HPS1, HPS3
HPS4, HPS5, HPS6, HPSE, HRAS, HRNR, HROB, HS3ST2, HS3ST3A1, HS3ST3B1, HS3ST4, HSCB, HSD17B1, HSD17B11, HSD17B14, HSD17B2, HSD17B4, HSD17B6, HSD3B1, HSF1, HSF2, HSFX2, HSFY2, HSH2D, HSP90AA1, HSP90AA2P, HSP90AB1, HSP90B1, HSPA12A, HSPA13, HSPA14, HSPA1A, HSPA1B, HSPA1L, HSPA2, HSPA4, HSPA4L, HSPA5, HSPA6, HSPA8, HSPA9, HSPB1, HSPB2, HSPB3, HSPB6, HSPB7, HSPB8, HSPB9, HSPBAP1, HSPD1
HSPH1, HTATIP2, HTRA1, HTRA2, HTT, HUNK, HUS1, HUWE1, HYCC1, HYI, HYKK, HYLS1, HYOU1, HYPK, IAH1, IARS1, IBTK, ICA1, ICA1L, ICAM1, ICE2, ID1, ID2, ID3, ID4, IDE, IDH1, IDNK, IDO1, IDUA, IER3, IFFO1, IFFO2, IFI16, IFI35, IFI44, IFI44L, IFIH1, IFIT1, IFIT1B, IFIT2, IFIT3, IFIT5, IFNL4, IFRD1, IFRD2, IFT122, IFT140, IFT172, IFT20
IFT22, IFT27, IFT43, IFT46, IFT52, IFT56, IFT57, IFT74, IFT80, IFT81, IFT88, IGBP1, IGF1, IGF2BP1, IGF2BP2, IGF2BP3, IGF2R, IGFBP3, IGFBP5, IGFBP7, IGFN1, IGHMBP2, IGLL1, IGSF1, IGSF9B, IKBKB, IKBKE, IKBKG, IKZF1, IKZF3, IL15, IL16, IL17RD, IL17RE, IL18, IL1A, IL1B, IL1R2, IL1RAP, IL1RAPL1, IL1RN, IL2RA, IL33, IL36G, IL37, IL6ST, ILDR1, ILF2, ILF3, ILK
ILKAP, IMMT, IMP4, IMPA1, IMPA2, IMPDH1, IMPDH2, IMUP, INA, INAFM1, INAVA, INCENP, INF2, INMT, INO80B, INPP1, INPP4A, INPP4B, INPP5A, INPP5B, INPP5D, INPP5E, INPP5J, INPP5K, INPPL1, INSC, INSM2, INTS11, INTS13, INTS5, INTU, INVS, IP6K1, IP6K3, IPCEF1, IPMK, IPO11, IPO13, IPO4, IPO5, IPO7, IPO8, IPO9, IPP, IPPK, IQCB1, IQCD, IQCF1, IQCF2, IQCF5
IQCF6, IQCG, IQCJ-SCHIP1, IQCN, IQGAP1, IQGAP2, IQGAP3, IQSEC1, IQSEC2, IQSEC3, IQUB, IRAG1, IRAG2, IRAK1, IRAK1BP1, IRAK2, IRAK3, IRAK4, IREB2, IRF1, IRF2BP1, IRF2BP2, IRF2BPL, IRF3, IRF4, IRF5, IRF6, IRF7, IRF8, IRF9, IRGC, IRGM, IRGQ, IRS1, IRS2, IRS4, IRX2, ISCU, ISG15, ISL1, ISOC1, ISOC2, IST1, ISY1, ISYNA1, ITCH, ITFG2, ITGA1, ITGA11, ITGA2
ITGA3, ITGAL, ITGAV, ITGB1BP1, ITGB1BP2, ITGB3BP, ITGB5, ITK, ITM2C, ITPA, ITPKA, ITPKB, ITPKC, ITPR1, ITPRID1, ITPRID2, ITPRIP, ITSN1, ITSN2, IVL, IVNS1ABP, IWS1, IYD, JADE1, JAK1, JAK2, JAK3, JAKMIP1, JARID2, JKAMP, JMY, JPH1, JPH2, JPH3, JPH4, JPT1, JPT2, JSRP1, JTB, JUN, JUP, KALRN, KANK1, KANK2, KANK4, KARS1, KASH5, KAT14, KAT5, KAT6B
KAT7, KATNA1, KATNAL1, KATNAL2, KATNB1, KATNBL1, KAZN, KBTBD13, KBTBD8, KCNAB1, KCNAB2, KCNAB3, KCNE3, KCNIP1, KCNIP2, KCNIP3, KCNIP4, KCNJ16, KCNJ2, KCNJ5, KCNJ8, KCNK1, KCNN3, KCNV1, KCTD11, KCTD5, KCTD7, KDM1A, KDM3A, KDM3B, KDM5C, KDR, KEAP1, KHDC1, KHDC1L, KHDC3L, KHDRBS1, KHK, KHSRP, KIAA0513, KIAA0586, KIAA1191, KIAA1217, KIAA1328, KIAA1755, KIF11, KIF12, KIF13A, KIF13B, KIF14
KIF15, KIF16B, KIF17, KIF18A, KIF18B, KIF19, KIF1A, KIF1B, KIF1C, KIF20A, KIF20B, KIF21A, KIF21B, KIF22, KIF23, KIF24, KIF25, KIF26A, KIF26B, KIF27, KIF2A, KIF2B, KIF2C, KIF3A, KIF3B, KIF3C, KIF4A, KIF4B, KIF5A, KIF5B, KIF5C, KIF6, KIF7, KIF9, KIFAP3, KIFBP, KIFC1, KIFC2, KIFC3, KIN, KIRREL3, KIT, KITLG, KIZ, KL, KLB, KLC1, KLC2, KLC3, KLC4
KLF10, KLF13, KLF4, KLF6, KLHDC1, KLHDC10, KLHDC3, KLHDC4, KLHDC7A, KLHDC7B, KLHDC8A, KLHDC8B, KLHL1, KLHL10, KLHL12, KLHL14, KLHL17, KLHL18, KLHL2, KLHL20, KLHL21, KLHL22, KLHL23, KLHL24, KLHL28, KLHL3, KLHL30, KLHL31, KLHL35, KLHL4, KLHL41, KLHL42, KLHL5, KLK10, KLK11, KLK6, KLK7, KLK8, KLK9, KNSTRN, KNTC1, KPLCE, KPNA1, KPNA2, KPNA3, KPNA4, KPNA5, KPNA6, KPNB1, KPRP
KPTN, KRAS, KRI1, KRIT1, KRR1, KRT1, KRT10, KRT12, KRT13, KRT14, KRT15, KRT16, KRT17, KRT18, KRT19, KRT2, KRT20, KRT222, KRT23, KRT24, KRT25, KRT26, KRT27, KRT28, KRT3, KRT31, KRT32, KRT33A, KRT33B, KRT34, KRT35, KRT36, KRT37, KRT38, KRT39, KRT4, KRT40, KRT5, KRT6A, KRT6B, KRT6C, KRT7, KRT71, KRT72, KRT73, KRT74, KRT75, KRT76, KRT77, KRT78
KRT79, KRT8, KRT80, KRT81, KRT82, KRT83, KRT84, KRT85, KRT86, KRT9, KSR1, KSR2, KTN1, KY, KYAT1, KYAT3, KYNU, L1CAM, L1TD1, L3HYPDH, L3MBTL2, LACC1, LACTB, LAGE3, LALBA, LAMA2, LAMA5, LAMC2, LAMTOR3, LAMTOR4, LAMTOR5, LANCL1, LANCL2, LAP3, LARP1, LARP1B, LARP4, LARP4B, LARP6, LARS1, LAS1L, LASP1, LATS1, LATS2, LBH, LBR, LCA5, LCA5L, LCK, LCMT2
LCP1, LCP2, LDAF1, LDB3, LDHA, LDHAL6A, LDHAL6B, LDHB, LDHC, LDLRAP1, LECT2, LEO1, LETMD1, LGALS1, LGALS13, LGALS2, LGALS3, LGALS4, LGALS7B, LGALS8, LGALS9, LGALS9B, LGALS9C, LGALSL, LGSN, LHB, LHPP, LIG4, LIMA1, LIMCH1, LIMD1, LIMD2, LIMK1, LIMK2, LIMS1, LIMS2, LIMS3, LIN28A, LIN28B, LIN7A, LIN7B, LIPE, LIX1, LLGL1, LLGL2, LMAN2, LMCD1, LMLN, LMNA, LMNB1
LMNB2, LMNTD1, LMNTD2, LMO1, LMO2, LMO4, LMO7, LMO7DN, LMOD1, LMOD2, LMOD3, LMTK2, LNX1, LNX2, LONRF1, LONRF2, LONRF3, LORICRIN, LOX, LOXL2, LOXL4, LPCAT4, LPIN1, LPIN2, LPIN3, LPP, LPXN, LRAT, LRCH2, LRCH3, LRCH4, LRFN1, LRGUK, LRIG2, LRP1, LRP2BP, LRP6, LRPAP1, LRPPRC, LRR1, LRRC1, LRRC18, LRRC23, LRRC26, LRRC36, LRRC41, LRRC43, LRRC47, LRRC49, LRRC56
LRRC7, LRRC71, LRRC73, LRRCC1, LRRD1, LRRFIP1, LRRFIP2, LRRIQ3, LRRK1, LRRK2, LRRN3, LRSAM1, LSG1, LSM1, LSM12, LSM14A, LSM14B, LSM2, LSM3, LSM4, LSM5, LSM6, LSM7, LSP1, LSS, LTA, LTA4H, LTB, LTC4S, LTF, LTO1, LTV1, LUC7L2, LURAP1, LURAP1L, LUZP1, LUZP2, LXN, LY6K, LYN, LYPLA1, LYPLA2, LYPLAL1, LYSMD1, LYSMD2, LYST, LZIC, LZTFL1, LZTS1, LZTS2
M1AP, MAB21L2, MACC1, MACF1, MACIR, MACO1, MAD1L1, MAD2L1, MAD2L1BP, MAD2L2, MADD, MAEA, MAEL, MAF, MAF1, MAGEA1, MAGEA11, MAGEA3, MAGEA4, MAGEC1, MAGEC2, MAGED1, MAGED2, MAGEE1, MAGEH1, MAGI2, MAGIX, MAGOH, MAGOHB, MAK, MAK16, MAL2, MALT1, MAN2C1, MANF, MAP10, MAP1A, MAP1B, MAP1LC3A, MAP1LC3B, MAP1LC3B2, MAP1LC3C, MAP1S, MAP2, MAP2K1, MAP2K2, MAP2K3, MAP2K4, MAP2K5, MAP2K6
MAP2K7, MAP3K1, MAP3K10, MAP3K11, MAP3K12, MAP3K13, MAP3K14, MAP3K15, MAP3K19, MAP3K2, MAP3K3, MAP3K4, MAP3K5, MAP3K7, MAP3K8, MAP3K9, MAP4, MAP4K1, MAP4K2, MAP4K3, MAP4K4, MAP4K5, MAP6, MAP6D1, MAP7, MAP7D1, MAP7D2, MAP7D3, MAP9, MAPK1, MAPK10, MAPK11, MAPK12, MAPK13, MAPK14, MAPK1IP1L, MAPK3, MAPK4, MAPK6, MAPK7, MAPK8, MAPK8IP1, MAPK8IP2, MAPK8IP3, MAPK9, MAPKAP1, MAPKAPK2, MAPKAPK3, MAPKAPK5, MAPKBP1
MAPRE1, MAPRE2, MAPRE3, MAPT, MARCKS, MARCKSL1, MARK1, MARK2, MARK3, MARK4, MARS1, MARVELD1, MARVELD3, MAST1, MAST2, MAST4, MASTL, MAT1A, MAT2A, MAT2B, MATK, MATR3, MAX, MAZ, MB, MBD2, MBD3, MBIP, MBLAC1, MBLAC2, MBNL1, MBNL2, MBNL3, MBP, MBTPS2, MCAM, MCC, MCCD1, MCF2, MCF2L, MCF2L2, MCL1, MCM10, MCM3AP, MCMDC2, MCOLN3, MCPH1, MCTP1, MCTP2, MCTS1
MDC1, MDFI, MDFIC, MDH1, MDH1B, MDK, MDM1, MDM2, MDM4, MDP1, ME1, ME3, MEA1, MED10, MED15, MED20, MED22, MED28, MED29, MEDAG, MEF2D, MEFV, MEIG1, MEIOB, MELK, MEMO1, MEN1, MEPCE, MET, METAP1, METAP2, METTL13, METTL15, METTL18, METTL21A, METTL27, METTL2A, METTL2B, METTL4, METTL5, METTL6, METTL8, METTL9, MEX3A, MEX3B, MEX3C, MEX3D, MFAP1, MFN1, MFN2
MFSD8, MGAT4B, MGMT, MGRN1, MGST3, MIA2, MIB1, MIB2, MICA, MICAL1, MICAL2, MICAL3, MICALL1, MICALL2, MID1, MID1IP1, MID2, MIDN, MIEN1, MIER1, MIF, MIF4GD, MINDY1, MINDY2, MINDY3, MINK1, MINPP1, MIOX, MIPOL1, MISP, MITD1, MITF, MKI67, MKKS, MKLN1, MKNK1, MKNK2, MKS1, MLC1, MLF1, MLF2, MLLT10, MLPH, MLST8, MLX, MLXIP, MLXIPL, MLYCD, MMAA, MME
MMP14, MMP2, MMP21, MMP28, MMRN1, MMS19, MNAT1, MNDA, MOB1A, MOB1B, MOB2, MOB3A, MOB3B, MOB3C, MOB4, MOBP, MOCS2, MOCS3, MOGS, MOK, MON1B, MORC1, MORC2, MORF4L2, MORN1, MORN2, MORN3, MORN4, MORN5, MOS, MOSPD2, MOV10, MOV10L1, MPDZ, MPG, MPHOSPH10, MPHOSPH6, MPHOSPH8, MPHOSPH9, MPI, MPLKIP, MPO, MPP1, MPP2, MPP3, MPP4, MPP7, MPPED1, MPPED2, MPRIP
MPST, MPZL1, MRAP, MRAS, MRE11, MRFAP1, MRFAP1L1, MRI1, MRTFA, MS4A3, MSANTD4, MSH6, MSI1, MSI2, MSL3, MSMP, MSN, MSRA, MSRB1, MSX2, MT1A, MT1E, MT1F, MT1H, MT1X, MT2A, MT3, MT4, MTA1, MTAP, MTCP1, MTDH, MTF1, MTHFD1, MTHFR, MTHFS, MTM1, MTMR10, MTMR12, MTMR14, MTMR2, MTMR3, MTMR4, MTMR7, MTMR9, MTOR, MTPAP, MTPN, MTR, MTRNR2L1
MTRNR2L10, MTRNR2L2, MTRNR2L3, MTRNR2L4, MTRNR2L5, MTRNR2L6, MTRNR2L7, MTRNR2L8, MTRR, MTSS1, MTSS2, MTTP, MTUS1, MTUS2, MTX1, MTX2, MUC1, MUC13, MUC20, MUC6, MUL1, MVB12A, MVD, MVK, MVP, MX1, MX2, MYBBP1A, MYBPC1, MYBPC2, MYBPC3, MYBPH, MYCBP, MYCBP2, MYCBPAP, MYD88, MYF5, MYG1, MYH1, MYH10, MYH11, MYH13, MYH14, MYH15, MYH2, MYH3, MYH4, MYH6, MYH7, MYH7B
MYH8, MYH9, MYL1, MYL10, MYL11, MYL12A, MYL12B, MYL2, MYL3, MYL4, MYL5, MYL6, MYL6B, MYL7, MYL9, MYLIP, MYLK, MYLK2, MYLK3, MYLK4, MYO10, MYO15A, MYO16, MYO18A, MYO18B, MYO19, MYO1A, MYO1B, MYO1C, MYO1D, MYO1E, MYO1F, MYO1G, MYO1H, MYO3A, MYO3B, MYO5A, MYO5B, MYO5C, MYO6, MYO7A, MYO7B, MYO9A, MYO9B, MYOC, MYOD1, MYOF, MYOM1, MYOM2, MYOM3
MYOT, MYOZ1, MYOZ2, MYOZ3, MYPN, MYRIP, MYT1, MYZAP, MZB1, MZF1, MZT1, MZT2A, MZT2B, Mgu, N4BP2, N4BP3, NAA10, NAA11, NAA15, NAA16, NAA20, NAA25, NAA30, NAA35, NAA38, NAA40, NAA50, NAA60, NAA80, NAAA, NAB1, NAB2, NACA, NACA2, NACAD, NACC1, NADK, NADSYN1, NAE1, NAF1, NAGK, NAGLU, NAIP, NAMPT, NANOS1, NANOS2, NANOS3, NANS, NAP1L2, NAP1L4
NAP1L5, NAPA, NAPB, NAPEPLD, NAPG, NAPRT, NAPSA, NARS1, NASP, NAT1, NAT16, NAT2, NAT8L, NAT9, NATD1, NAV1, NAV2, NBAS, NBEA, NBL1, NBPF1, NBPF10, NBPF11, NBPF12, NBPF14, NBPF15, NBPF20, NBPF26, NBPF3, NBPF4, NBPF6, NBPF8, NBPF9, NBR1, NCALD, NCAPD2, NCAPG, NCAPH, NCBP1, NCBP2, NCBP3, NCCRP1, NCDN, NCF1, NCF2, NCF4, NCK1, NCK2, NCKAP1, NCKAP1L
NCKAP5, NCL, NCOA3, NCOA4, NCOA6, NCOA7, NCOR1, NCOR2, NCR3, NCS1, NDE1, NDEL1, NDFIP2, NDN, NDOR1, NDRG1, NDRG2, NDRG3, NDRG4, NDUFA13, NDUFA5, NDUFAF6, NDUFS3, NEB, NEBL, NECAB1, NECAB2, NECAB3, NECAP1, NECAP2, NEDD1, NEDD4, NEDD4L, NEDD8, NEDD9, NEFH, NEFL, NEFM, NEGR1, NEIL1, NEIL2, NEK1, NEK10, NEK2, NEK3, NEK5, NEK6, NEK7, NEK8, NEK9
NELFB, NELFCD, NELFE, NELL1, NEMF, NES, NET1, NEU1, NEU2, NEU3, NEU4, NEURL1, NEURL1B, NEURL2, NEURL3, NEURL4, NEUROD1, NEXN, NF1, NF2, NFAT5, NFATC1, NFATC2, NFATC2IP, NFATC3, NFATC4, NFE2, NFE2L1, NFE2L2, NFKB1, NFKB2, NFKBIA, NFKBIB, NFKBIE, NFS1, NFU1, NFX1, NFXL1, NFYC, NGB, NGDN, NGEF, NGLY1, NGRN, NHERF1, NHERF2, NHERF4, NHLRC1, NHLRC2, NHLRC3
NHLRC4, NHS, NHSL1, NHSL2, NHSL3, NIBAN1, NIBAN2, NIBAN3, NIF3L1, NIFK, NIM1K, NIN, NINJ2, NINL, NIPBL, NIPSNAP1, NIPSNAP2, NIPSNAP3A, NIPSNAP3B, NISCH, NIT1, NIT2, NKAP, NKD1, NKD2, NKIRAS1, NKIRAS2, NKTR, NKX2-1, NKX2-2, NLK, NLN, NLRC3, NLRC4, NLRC5, NLRP1, NLRP10, NLRP11, NLRP12, NLRP13, NLRP14, NLRP2, NLRP3, NLRP4, NLRP5, NLRP6, NLRP7, NLRP8, NLRP9, NLRX1
NMD3, NME1, NME2, NME3, NME5, NME6, NME7, NME8, NME9, NMI, NMNAT2, NMNAT3, NMRAL1, NMRK1, NMRK2, NMT1, NMT2, NNMT, NOBOX, NOC2L, NOD1, NOD2, NOL3, NOL8, NOLC1, NOP2, NOP53, NOP56, NOP9, NOS1, NOS1AP, NOS2, NOS3, NOSIP, NOSTRIN, NOTCH1, NOTCH2NLA, NOVA1, NOX1, NOXA1, NOXO1, NOXRED1, NPC1, NPC2, NPEPL1, NPEPPS, NPHP1, NPHP4, NPL, NPLOC4
NPM1, NPM2, NPM3, NPR1, NPR2, NPRL2, NPSR1, NQO1, NQO2, NR0B1, NR0B2, NR1I2, NR1I3, NR3C1, NR3C2, NR4A1, NR4A2, NR5A1, NR6A1, NRAP, NRARP, NRAS, NRBF2, NRBP1, NRBP2, NREP, NRG1, NRGN, NRIP1, NRK, NRL, NSD2, NSF, NSFL1C, NSMAF, NSMCE3, NSMF, NSRP1, NSUN2, NT5C, NT5C1A, NT5C1B, NT5C2, NT5C3A, NT5C3B, NT5DC1, NT5DC2, NT5DC3, NT5DC4, NT5M
NTAN1, NTAQ1, NTHL1, NTPCR, NUAK1, NUAK2, NUBP1, NUBP2, NUCB1, NUCB2, NUCKS1, NUDC, NUDCD1, NUDCD2, NUDCD3, NUDT1, NUDT10, NUDT11, NUDT12, NUDT14, NUDT15, NUDT16, NUDT16L1, NUDT2, NUDT22, NUDT3, NUDT4, NUDT5, NUDT6, NUDT9, NUF2, NUFIP1, NUFIP2, NUMA1, NUMB, NUMBL, NUP133, NUP155, NUP50, NUP54, NUP62, NUP62CL, NUP85, NUP98, NUSAP1, NUTF2, NUTM1, NWD1, NWD2, NXF1
NXF2B, NXF3, NXF5, NXN, NXNL1, NXNL2, NXT1, NXT2, NYAP1, NYAP2, NYNRIN, OARD1, OAS1, OAS2, OAS3, OASL, OAZ1, OAZ3, OBSCN, OBSL1, OCIAD1, OCIAD2, OCM, OCM2, OCRL, ODAD1, ODAD4, ODC1, ODF1, ODF2, ODF2L, OFD1, OGA, OGFOD1, OGFOD2, OGFR, OGG1, OGT, OIT3, OLA1, OLIG1, OLIG2, OMP, OOEP, OPA1, OPA3, OPHN1, OPLAH, OPRD1, OPRM1
OPTN, ORAI1, ORC1, ORC6, OS9, OSBP, OSBP2, OSBPL1A, OSBPL2, OSBPL3, OSBPL5, OSBPL6, OSBPL7, OSGIN1, OSGIN2, OSTF1, OSTM1, OTC, OTP, OTUB1, OTUB2, OTUD1, OTUD3, OTUD4, OTUD5, OTUD6A, OTUD6B, OTUD7A, OTUD7B, OTULIN, OTULINL, OTX1, OVCA2, OXA1L, OXR1, OXSR1, OXT, P3H1, PA2G4, PABIR1, PABPC1, PABPC1L, PABPC1L2A, PABPC3, PABPC4, PABPC4L, PABPC5, PABPN1, PABPN1L, PACRG
PACS1, PACSIN1, PACSIN2, PACSIN3, PADI1, PADI2, PADI3, PADI4, PAEP, PAFAH1B1, PAFAH1B2, PAFAH1B3, PAFAH2, PAG1, PAGE4, PAH, PAICS, PAIP1, PAIP2, PAIP2B, PAK1, PAK1IP1, PAK2, PAK3, PAK4, PAK5, PAK6, PALD1, PALLD, PALM, PALM3, PALMD, PALS1, PALS2, PAM, PAN2, PAN3, PANK1, PANK2, PANK3, PANK4, PAOX, PAPOLA, PAPOLB, PAPPA, PAPSS2, PARD3, PARD3B, PARD6A, PARD6B
PARD6G, PARG, PARK7, PARN, PARP1, PARP10, PARP14, PARP3, PARP4, PARP9, PARPBP, PARVA, PARVB, PARVG, PASK, PATJ, PATL1, PATL2, PAWR, PAX6, PAXX, PBDC1, PBK, PBLD, PBOV1, PBRM1, PBXIP1, PCBD1, PCBD2, PCBP1, PCBP2, PCBP3, PCBP4, PCDH15, PCGF6, PCK1, PCK2, PCLAF, PCM1, PCMT1, PCMTD1, PCMTD2, PCNA, PCNT, PCP2, PCSK7, PCSK9, PCTP, PCYT1A, PCYT1B
PCYT2, PDAP1, PDC, PDCD10, PDCD11, PDCD2, PDCD2L, PDCD4, PDCD5, PDCD6, PDCD6IP, PDCL, PDCL2, PDCL3, PDE10A, PDE11A, PDE1A, PDE1B, PDE1C, PDE2A, PDE3A, PDE3B, PDE4A, PDE4B, PDE4C, PDE4D, PDE4DIP, PDE5A, PDE6A, PDE6B, PDE6C, PDE6D, PDE6G, PDE7A, PDE7B, PDE8A, PDE8B, PDE9A, PDGFB, PDGFC, PDHA2, PDIA3, PDLIM1, PDLIM2, PDLIM3, PDLIM4, PDLIM5, PDLIM7, PDPK1, PDRG1
PDX1, PDXDC1, PDXK, PDXP, PDYN, PDZD11, PDZD2, PDZD4, PDZD7, PDZD8, PDZD9, PDZK1, PDZRN4, PEA15, PEAK1, PEAK3, PEBP1, PEBP4, PEF1, PEG10, PEG3, PELI3, PELO, PELP1, PENK, PEPD, PER1, PER2, PER3, PERM1, PEX1, PEX10, PEX19, PEX5, PEX5L, PEX6, PEX7, PFAS, PFDN1, PFDN2, PFDN4, PFDN5, PFKFB1, PFKFB2, PFKFB3, PFKFB4, PFKL, PFKM, PFKP, PFN1
PFN2, PFN3, PFN4, PGAM1, PGAM2, PGAM4, PGAM5, PGD, PGK1, PGK2, PGLS, PGM1, PGM2, PGM2L1, PGM3, PGM5, PGPEP1, PGPEP1L, PGR, PHACTR1, PHACTR2, PHACTR3, PHACTR4, PHAX, PHB1, PHB2, PHC3, PHETA2, PHF1, PHF14, PHF19, PHF2, PHF24, PHF3, PHF6, PHGDH, PHKG1, PHKG2, PHLDA1, PHLDA2, PHLDA3, PHLDB1, PHLDB2, PHLPP1, PHLPP2, PHOSPHO1, PHOSPHO2, PHPT1, PHYHIP, PHYHIPL
PI4K2A, PI4K2B, PI4KA, PI4KB, PIAS1, PIAS3, PIBF1, PICALM, PICK1, PID1, PIDD1, PIGH, PIH1D1, PIH1D2, PIK3AP1, PIK3C2A, PIK3C2B, PIK3CA, PIK3CB, PIK3CD, PIK3CG, PIK3R1, PIK3R2, PIK3R3, PIK3R4, PIK3R5, PIK3R6, PIKFYVE, PIM1, PIM2, PIM3, PIN1, PIN4, PINK1, PIP4K2A, PIP4K2B, PIP4K2C, PIP5K1A, PIP5K1B, PIP5K1C, PIP5KL1, PIR, PITHD1, PITPNA, PITPNB, PITPNC1, PITPNM1, PITPNM2, PITPNM3, PITX1
PIWIL1, PIWIL2, PIWIL3, PIWIL4, PJA1, PJA2, PJVK, PKD1, PKD2, PKHD1, PKIA, PKIG, PKLR, PKM, PKN1, PKN2, PKN3, PKNOX1, PKNOX2, PKP4, PLA2G12A, PLA2G1B, PLA2G2A, PLA2G3, PLA2G4A, PLA2G4B, PLA2G4C, PLA2G4D, PLA2G4E, PLA2G4F, PLA2G5, PLA2G6, PLA2G7, PLAA, PLAAT1, PLAAT2, PLAAT3, PLAC8, PLAC8L1, PLAU, PLCB1, PLCB2, PLCB3, PLCD1, PLCD3, PLCD4, PLCE1, PLCG1, PLCG2, PLCH1
PLCH2, PLCL1, PLCL2, PLCZ1, PLD1, PLD2, PLEC, PLEK, PLEK2, PLEKHA1, PLEKHA2, PLEKHA3, PLEKHA4, PLEKHA5, PLEKHA6, PLEKHA7, PLEKHA8, PLEKHB1, PLEKHB2, PLEKHF1, PLEKHF2, PLEKHG1, PLEKHG2, PLEKHG3, PLEKHG4, PLEKHG4B, PLEKHG5, PLEKHG6, PLEKHG7, PLEKHH1, PLEKHH2, PLEKHH3, PLEKHJ1, PLEKHM1, PLEKHM2, PLEKHM3, PLEKHO1, PLEKHO2, PLEKHS1, PLIN1, PLIN2, PLIN3, PLIN4, PLK1, PLK2, PLK3, PLK4, PLK5, PLPBP, PLS1
PLS3, PLVAP, PLXDC1, PM20D2, PMEL, PMEPA1, PMFBP1, PML, PMM1, PMM2, PMP2, PMS2, PNCK, PNKD, PNMA1, PNMA2, PNMT, PNP, PNPLA1, PNPLA2, PNPLA3, PNPLA4, PNPLA5, PNPLA8, PNPO, PNPT1, PNRC2, POC1A, POC1B, POC5, PODN, POF1B, POFUT2, POGZ, POLB, POLDIP3, POLH, POLR1G, POLR2D, POM121, POMP, POP1, POP5, POTEA, POTEB3, POTEE, POTEF, POTEG, POTEI, POTEJ
POTEM, POU2AF1, POU2F2, POU3F1, POU5F1, PPA1, PPA2, PPARA, PPARG, PPBP, PPCDC, PPCS, PPEF2, PPFIA1, PPFIA2, PPFIA3, PPFIA4, PPFIBP1, PPFIBP2, PPHLN1, PPIA, PPIAL4A, PPIAL4C, PPIAL4D, PPIAL4G, PPIB, PPIC, PPID, PPIG, PPIH, PPIL1, PPIL2, PPIL3, PPIP5K1, PPIP5K2, PPL, PPM1A, PPM1B, PPM1E, PPM1F, PPM1G, PPP1CA, PPP1CB, PPP1CC, PPP1R11, PPP1R12A, PPP1R12B, PPP1R12C, PPP1R13B, PPP1R13L
PPP1R14A, PPP1R14B, PPP1R14C, PPP1R14D, PPP1R16A, PPP1R16B, PPP1R18, PPP1R1A, PPP1R1B, PPP1R1C, PPP1R2, PPP1R21, PPP1R27, PPP1R3B, PPP1R3C, PPP1R3E, PPP1R42, PPP1R7, PPP1R8, PPP1R9A, PPP1R9B, PPP2CA, PPP2CB, PPP2R1A, PPP2R1B, PPP2R2A, PPP2R2B, PPP2R2C, PPP2R2D, PPP2R3C, PPP2R5A, PPP2R5B, PPP2R5D, PPP2R5E, PPP3CA, PPP3CB, PPP3R1, PPP3R2, PPP4C, PPP4R1, PPP4R2, PPP4R3A, PPP4R3B, PPP4R4, PPP5C, PPP6C, PPP6R1, PPP6R2, PPP6R3, PQBP1

Category: cytoplasm (part 2 of 3)